# Rarb+Crabp2
Organism: Mus musculus

Ligands in cell-cell communication lists:
RA (made or released through Aldh1a1+Aldh1a7): listed by CellChatDB v2; RA signalling; non-protein signaling
RA (made or released through Aldh1a2): listed by CellChatDB v2; RA signalling; non-protein signaling
RA (made or released through Aldh1a3): listed by CellChatDB v2; RA signalling; non-protein signaling